MNXR125956: Progesterone,hydrogen-donor:oxygen oxidoreductase (11alpha-hydroxylating)

Reaction: AH2 + progesterone + O2 = A + 11a-Hydroxyprogesterone + H2O
Not balanced or not checked.
EC numbers: 1.14.99.14 (Transferred entry: 1.14.14.197)

The same reaction in each source database:
- ModelSEED rxn06131 (Progesterone,hydrogen-donor:oxygen oxidoreductase (11alpha-hydroxylating); (11alpha-hydroxylating); Progesterone,hydrogen-donor:oxygen oxidoreductase; R02214): O2 + Progesterone + AH2 = H2O + 11alpha-Hydroxyprogesterone + A
